Ubiquinone biosynthesis in Leishmania major

Class: Cofactor biosynthesis

Member: Ubiquinone biosynthesis protein COQ4 homolog, mitochondrial, gene LmjF09.1430, UniProt Q4QHN2, EC 4.1.1.130
  a 4-hydroxy-3-methoxy-5-(all-trans-polyprenyl)benzoate + H(+) = a 2-methoxy-6-(all-trans-polyprenyl)phenol + CO2 [RHEA:81179]
  Cofactors: Zn(2+)
  Location: Mitochondrion inner membrane; Peripheral membrane protein; Matrix side
  Evidence for the pathway: by sequence model
